Target: FITM1
Organism: Homo sapiens
Identifier: A5D6W6
Protein name: Fat storage-inducing transmembrane protein 1

Regulation collected from pathway and interaction resources:
FOXP3 (Forkhead box protein P3) regulates transcription of FITM1 [HTRIdb; PMID 20554955]

Intercellular roles and location: intracellular, transmembrane